# transcription factor SOX11/12 (SOX group C)
KEGG ortholog K09268
Symbol: SOX11_12

## Diseases
- Autosomal dominant intellectual developmental disorder (H00773)
- Coffin-Siris syndrome (H01403)

## Functional classification
- KEGG Orthology (KO) > Brite Hierarchies > Protein families: genetic information processing > Transcription factors
- Transcription factors > Eukaryotic type > beta-Scaffold factors with minor groove contacts > HMG SOX

## Genes in model organisms
- Homo sapiens (human): SOX11, SOX12
- Mus musculus (house mouse): Sox11, Sox12
- Rattus norvegicus (rat): Sox12, Sox11
- Danio rerio (zebrafish): sox11a, sox11b, sox12

## References
- Jay P et al. The human SOX11 gene: cloning, chromosomal assignment and tissue expression. Genomics 29:541-5 (1995) PMID:8666406
- Jay P et al. SOX22 is a new member of the SOX gene family, mainly expressed in human nervous tissue. Hum Mol Genet 6:1069-77 (1997) PMID:9215677
